Pathway figure: Transcriptome study on Macrobrachium nipponense hepatopancreas experimentally challenged with white spot syndrome virus (WSSV)
Paper: A transcriptome study on Macrobrachium nipponense hepatopancreas experimentally challenged with white spot syndrome virus (WSSV). Caiyuan Zhao, et al. PLoS One. 2018;13(7):e0200222. PMC6034857, F5
Candidate Homo sapiens genes, from OCR of the figure and alias matching: VAMP3, CALR, TLR4, CD14, TLR2, TLR6, CD36, RILP, STX7, TUBB, MPO, M6PR, STX18, LOX, MARCOL

Caption: Red boxes indicate significantly increased expression. Green boxes indicate significantly decreased expression. Yellow boxes indicate both significantly increased and decreased expression. Blue boxes indicate unchanged expression.
